Automatic matches of the figure's words to Homo sapiens gene names (unchecked): CD4, CD44, LCK, PTEN, SRSF1, STAT3, IRF4, SYK

Caption: Aberrant signaling in systemic lupus erythematosus (SLE) T cells. SLE T cells are characterized by multiple aberrant signaling pathways, such as decreased CD3ζ, activated PI3K-Akt-mTORC1 pathway, Rho associated protein kinase (ROCK), calcium/calmodulin kinase IV (CaMKIV), and protein phosphatase 2A (PP2A). These are associated with abnormalities in T cell differentiation and production of proinflammatory cytokines such as IL-17 and decreased production of vital cytokines such as IL-2. Molecules aberrantly increased or decreased in SLE are indicated in red and blue boxes, respectively, and molecules that are potential therapeutic targets are in green circles.
Paper: Aberrant T Cell Signaling and Subsets in Systemic Lupus Erythematosus. Takayuki Katsuyama, et al. Front Immunol. 2018;9:1088. PMC5967272, F1
Pathway figure: Aberrant signaling in systemic lupus erythematosus (SLE) T cells
